Phlorhizin
Homo sapiens, Comparative Toxicogenomics Database, MeSH D010695

Phlorhizin results in decreased activity of protein:
- UGT1A1, UGT1A10, UGT1A3, UGT1A7, UGT1A8, UGT1A9, UGT2B15, UGT2B17, UGT2B4, UGT2B7 (PMID 35868516)
- SLC5A2 (PMID 21128592)

Phlorhizin results in decreased expression of mRNA:
- NOS3 (PMID 20021702)

Interactions in context:
- Phlorhizin inhibits the reaction [Glucose results in decreased uptake of ALB protein] (PMID 16313995)
- Phlorhizin inhibits the reaction [Hydrogen Peroxide results in increased expression of NOS3 mRNA] (PMID 20021702)
- Phlorhizin inhibits the reaction [SLC5A1 protein results in increased uptake of methylglucoside] (PMID 17288452, 17983207)
- Phlorhizin inhibits the reaction [[Sodium co-treated with SLC5A1 protein] results in increased uptake of methylglucoside] (PMID 16300400)
- SLC5A1 protein binds to Phlorhizin (PMID 17983207)

Effects on cell and tissue processes:
- Phlorhizin results in decreased cellular metabolic process, in Hep G2 Cells (PMID 26633321)
- [Cytochalasin B co-treated with Phlorhizin] results in decreased positive regulation of glucose import, in MCF-7 Cells (PMID 25719685)
- [[Cytochalasin B co-treated with Phlorhizin] results in decreased positive regulation of glucose import] which results in decreased uptake of Deoxyglucose, in MCF-7 Cells (PMID 25719685)
- Phlorhizin inhibits the reaction [[homoeriodictyol results in increased positive regulation of glucose import] which results in increased uptake of Glucose], in Colon, Caco-2 Cells (PMID 28192456)
